Reaction: fluoride + maleylacetate + 3 H(+) = 4-Fluoromuconolactone + H2O
Mass and charge balanced.

The same reaction in each source database:
- KEGG: 4-Fluoromuconolactone + H2O <=> 2-Maleylacetate + Hydrofluoric acid
- SABIO-RK: H2O + 4-Fluoromuconolactone = 2-Maleylacetate + HF

Names: 4-fluoromuconolactone lactonohydrolase; carboxymethylenebutenolidase
EC numbers: 3.1.1.45 (carboxymethylenebutenolidase)
Source identifiers: KEGG R08121, SABIO-RK 7904
MetaNetX MNXR196125
